Relations of Homo sapiens FPGS in KEGG, through Pathway Commons
The pairs below are inferred automatically from reactions and complexes. Any citations are for those, not for the pair itself.

FPGS catalyses a step that follows the step catalysed by ALDH1L2; DLD; GLDC; MTFMT [PMID 1409616, 8662720, 21907147]; OPLAH [PMID 1409616, 8662720, 9516961, 9751079, 10777604, 21651516].